GCLM (Homo sapiens): relations recorded in HumanCyc
The pairs below are inferred automatically from reactions and complexes. Any citations are for those, not for the pair itself.

GCLM catalyses a step that follows the step catalysed by AADAT [PMID 9675072, 12126930, 16608839, 18620547]; AASS [PMID 235294, 1169916, 9675072, 10775527, 16608839]; ABAT [PMID 7851425, 9675072, 11238307, 16608839]; ALDH4A1 [PMID 3944130, 8621661, 9675072, 16608839, 22516612]; ASNS [PMID 2564390, 2886907, 7826375, 9675072, 10515893, 10733484 and 2 more]; BCAT1 [PMID 6933702, 7826375, 9165094, 9675072, 10515893, 10733484 and 3 more]; BCAT2 [PMID 6933702, 9675072, 11170829, 16608839]; CAD [PMID 19472, 4684686, 7826375, 8619816, 9675072, 10515893 and 3 more]; CISD1 [PMID 9675072, 16608839, 36194135]; CTH [PMID 7826375, 9675072, 10212249, 10515893, 10727430, 10733484 and 3 more]; CTPS1 [PMID 7826375, 9675072, 10515893, 10733484, 10899599, 12663448 and 3 more]; CTPS2 [PMID 7826375, 9675072, 10515893, 10733484, 10899599, 12663448 and 3 more]; FTCD [PMID 7826375, 7901203, 9675072, 10515893, 10733484, 10773664 and 3 more]; GFPT1 [PMID 1460020, 7826375, 9675072, 10198162, 10515893, 10733484 and 4 more]; GFPT2 [PMID 1460020, 7826375, 9675072, 10198162, 10515893, 10733484 and 4 more]; GLS [PMID 9675072, 10719215, 16608839]; GLS2 [PMID 9675072, 16608839, 17267261]; GMPS [PMID 7706277, 7826375, 8089153, 9675072, 10515893, 10733484 and 3 more]; GOT1L1 [PMID 9675072, 16608839]; GOT2 [PMID 9675072, 16608839, 17442055, 21998747]; GPT [PMID 1931970, 9675072, 11863375, 16608839]; GPT2 [PMID 9675072, 11863375, 16608839]; KYAT1 [PMID 8908429, 9675072, 10559215, 10756023, 13357462, 15016471 and 2 more]; KYAT3 [PMID 9675072, 16608839]; NADSYN1 [PMID 7826375, 9675072, 10515893, 10733484, 12547821, 12663448 and 1 more].
GCLM catalyses a step that follows the step catalysed by PCYOX1 [PMID 9675072]; PFAS [PMID 7826375, 8110788, 9675072, 10515893, 10733484, 12663448 and 2 more]; PPAT [PMID 762062, 4348202, 4726295, 7826375, 8106516, 8380692 and 7 more]; PSAT1 [PMID 9675072, 12633500, 16608839]; SLC1A1 [PMID 7826375, 7914198, 9675072, 10515893, 10733484, 11242046 and 5 more]; SLC1A2 [PMID 7521911, 7826375, 9675072, 10515893, 10733484, 11242046 and 6 more]; SLC1A3 [PMID 7826375, 9675072, 10515893, 10733484, 11242046, 12663448 and 4 more]; SLC1A4 [PMID 9675072, 11824937, 14502423, 14530974]; SLC1A6 [PMID 7826375, 9675072, 10515893, 10733484, 11242046, 12663448 and 4 more]; TAT [PMID 6128088, 7826375, 7999802, 9675072, 10515893, 10733484 and 5 more].